Wnt1 (MGI:MGI:98953)
GO-CAM causal activity model. Organism: Mus musculus.

Annotated activities:
- Wnt1 acts causally upstream of or within midbrain-hindbrain boundary maturation during brain development (occurs in future midbrain) [mutant phenotype: PMID 8555108]
- Wnt1 acts causally upstream of or within myotube differentiation [genetic interaction: PMID 15282335]
- Wnt1 acts causally upstream of or within BMP signaling pathway [sequence orthology: PMID 19850029]
- Wnt1 acts causally upstream of or within spinal cord association neuron differentiation [genetic interaction: PMID 11877374]
- Wnt1 acts causally upstream of or within diencephalon development (results in development of diencephalon) [genetic interaction: PMID 18094027]
- Wnt1 acts causally upstream of or within neuron fate commitment (results in commitment to dopaminergic neuron) [mutant phenotype: PMID 16339193]
- Wnt1 acts causally upstream of or within forebrain anterior/posterior pattern specification [genetic interaction: PMID 18094027]
- Wnt1 acts causally upstream of or within positive regulation of cell population proliferation [direct assay: PMID 9160667]
- Wnt1 acts causally upstream of or within branching involved in ureteric bud morphogenesis [genetic interaction: PMID 16054034]
- Wnt1 acts causally upstream of or within midbrain-hindbrain boundary development (results in development of future hindbrain) [mutant phenotype: PMID 2205396]
- Wnt1 acts causally upstream of or within negative regulation of ubiquitin-dependent protein catabolic process (input Smad7) [direct assay: PMID 16601693]
- Wnt1 acts causally upstream of or within neuron fate determination (results in determination of dopaminergic neuron) [mutant phenotype: PMID 16339193]
- Wnt1 acts causally upstream of or within positive regulation of protein phosphorylation [direct assay: PMID 15143170]
- Wnt1 acts causally upstream of or within positive regulation of DNA-templated transcription [direct assay: PMID 9356179]
- Wnt1 acts causally upstream of or within negative regulation of fat cell differentiation [direct assay: PMID 10937998, PMID 15728361]
- Wnt1 acts causally upstream of or within signal transduction [author statement supported by traceable reference: PMID 9889131]
- Wnt1 acts causally upstream of or within hematopoietic stem cell proliferation (occurs in liver; acts on population of Kit and Sca1-positive hematopoietic stem cell) [direct assay: PMID 9160667]
- Wnt1 acts causally upstream of or within T cell differentiation in thymus [direct assay: PMID 11265645]
- Wnt1 acts causally upstream of or within cell-cell signaling [author statement supported by traceable reference: PMID 9889131]
- Wnt1 acts causally upstream of or within midbrain-hindbrain boundary maturation during brain development (occurs in future hindbrain) [mutant phenotype: PMID 8555108]
- Wnt1 acts causally upstream of or within myoblast fusion [genetic interaction: PMID 15282335]
- Wnt1 acts causally upstream of or within inner ear morphogenesis [genetic interaction: PMID 15961523]
- Wnt1 acts causally upstream of or within metencephalon development (results in development of future hindbrain) [mutant phenotype: PMID 2205396]
- Wnt1 acts causally upstream of or within midbrain-hindbrain boundary development (results in development of future midbrain) [mutant phenotype: PMID 2205396]
- Wnt1 acts causally upstream of or within canonical Wnt signaling pathway [genetic interaction: PMID 15143170]
- Wnt1 acts causally upstream of or within animal organ morphogenesis [author statement supported by traceable reference: PMID 9889131]
- Wnt1 acts causally upstream of or within positive regulation of transcription by RNA polymerase II [genetic interaction: PMID 15574752]
- Wnt1 acts causally upstream of or within midbrain development (results in development of future midbrain) [mutant phenotype: PMID 2205396]
- Wnt1 acts causally upstream of or within negative regulation of transforming growth factor beta receptor signaling pathway [direct assay: PMID 16601693]
- Wnt1 has protein binding; input Porcn [physical interaction: PMID 10866835]
- Wnt1 has protein binding; input Lrp5 [physical interaction: PMID 11956231]
- Wnt1 has protein binding; input Lrp6 [physical interaction: PMID 16126904]
- Wnt1 has protein binding; input Ryk [physical interaction: PMID 15454084]
- Wnt1 has signaling receptor binding [author statement supported by traceable reference: PMID 9889131]
Other statements:
- Wnt1 (located in cell surface) [direct assay: PMID 8710372]